# TPP regulon

Organism: Cyanothece sp. ATCC 51142
Source: RegPrecise 3
Regulator type: RNA regulatory element
Size: 1 genes in 1 operons
Method: comparative genomics reconstruction; positions are relative to the first gene's start codon

Regulated operons:
Operon thiC
  Element: TCCATAGCTAGGGGT... at -102 (score 67.8)
  thiC (cce_3025): Phosphomethylpyrimidine synthase

Biological process: Thiamine biosynthesis
Effector: Thiamine pyrophosphate
Regulator family: RF00059
Regulog: TPP - Cyanobacteria
